HRH3
Type: protein
Organism: Homo sapiens
Identifier: Q9Y5N1
Protein name: Histamine H3 receptor

Curated causal relations that act on it:
histamine (small molecule) up-regulates the activity of HRH3 by chemical activation.
  Evidence (PMID 31160049; Homo sapiens, HEK-293A cell; Ligand-GPCR dataset): Here we systematically quantified ligand-induced interactions between 148 GPCRs and all 11 unique G alpha subunit C-termini. For each receptor, we probed chimeric G alpha subunit activation via a transforming growth factor-alpha (TGF alpha) shedding response in HEK293 cells lacking endogenous Gq/11- and G12/13- signaling.   We defined positive coupling if any member of the subfamily scored LogRAi ≥ -1 and negative coupling if all of the members scored LogRAi < -1 (Figure 3A-B). ROC analysis gives AUC = 0.78 (Figure S4A) when considering high-confidence known coupling data and suggested a threshold of LogRAi ≥ -1.0 for defining true couplings.   The score associated to this interaction has a LogRAi ≥ -1.0.

azelastine (chemical) down-regulates the activity of HRH3 by chemical inhibition.
  Evidence (PMID 21381763; Cricetulus longicaudatus, CHO cell): Azelastine was used as a standard, with affinities (pKi) for H1 and H3 8.9 and 6.8, respectively.

chlorphenamine (chemical) down-regulates the activity of HRH3 by chemical inhibition.
  Evidence (PMID 12781173; in vitro): Identification of a dual histamine H1/H3 receptor ligand based on the H1 antagonist chlorpheniramine.